IRC18 (SGD:S000003574)
GO-CAM causal activity model. Organism: Saccharomyces cerevisiae S288C.

Annotated activities:
- IRC18 acts in ascospore wall assembly [genetic interaction: PMID 23966878]
- IRC18 has no recorded molecular function [no data found: GO_REF:0000015]
Other statements:
- IRC18 (located in fungal-type vacuole) [high throughput direct assay: PMID 26928762]